Reaction: (S)-lactate + 2 H(+) + NADPH = NADP(+) + (S)-lactaldehyde + H2O
Mass and charge balanced.

The same reaction in each source database:
- ModelSEED: H2O + NADP + L-Lactaldehyde = NADPH + 2 H+ + L-Lactate

Names: NADP+ L-lactaldehyde dehydrogenase; RXN-12165.c
EC numbers: 1.2.1.-
Source identifiers: ModelSEED rxn19115
MetaNetX MNXR196660
